Transforming Growth FactorB1 activates ΔNp63/c-Myc to promote Oral Squamous cell carcinoma
Transforming Growth Factor-β1 activates ΔNp63/c-Myc to promote Oral Squamous cell carcinoma. Lihua Hu, et al. Oral Surg Oral Med Oral Pathol Oral Radiol. ;122(4):460-482.e4. PMC5892788, F6

Based on our data, we hypothesized that in the initial stage, UMSCC cell proliferation (both in the primary, UMSCC38 and secondary tumor, UMSCC11B cell lines) is achieved by TGFβ1/Smads/ΔNp63/c-Myc pathway with higher proliferative attributes in UMSCC38. However, subsequently TGFβ1 switches it’s signaling via PI3K/AKT/ΔNp63 pathway at the inception stage for EMT/invasive, primarily in the secondary tumor, as seen in the UMSCC11B cell lines (that resulted from relapse and recurrence at the primary site) from. We further conclude that while TGFβ1 has distinct functions in cancer progression, its downstream signaling partners and transcription factors regulate ultimate cancer cell fate and achieve switch from tumor growth to invasion.

Candidate Homo sapiens genes, from OCR of the figure and alias matching: SMAD9, TGFB1, SMAD6, SMAD7, SMAD4, SMAD5, MYC, SMAD3, SMAD1, SMAD2
